Type: protein
Organism: Homo sapiens

Curated causal relations that act on it:
GATOR1 (complex: DEPDC5, NPRL3, NPRL2) down-regulates the activity of [this protein] as a GTPase-activating protein.
  Evidence (PMID 23723238; in vitro): GATOR1 has GTPase-activating protein (GAP) activity for RagA and RagB, and its components are mutated in human cancer.

Regulated entity: RRAGB
Identifier: Q5VZM2
Protein name: Ras-related GTP-binding protein B